Organism: Canis lupus familiaris
Source: CORUM 5.0

Subunits:
CDC42
PARD3
PARD6A
PRKCZ

Complex: CDC42-PARD3-PARD6A-PRKCZ complex